A mathematical model

Compartments: Tumor Microenvironment (size 1)

Species
- macrophage: symbol l; initial 0.1; fixed; BTO:0000801
- normal cell: symbol n; initial 0.9; fixed; GO:0005623
- mutated cell: symbol m; initial 0.9; fixed; CL:0001063

Rules and equations
- d(l)/dt = A * l * m * (N + 1) / (N + l + m + n) + I * (1 + S * m) - K_l * l * m * m - delta_l * l
- d(n)/dt = n * (N + 1) / (N + l + m + n) - n
- d(m)/dt = xi * m * (N + 1) / (N + l + m + n) - m - K_m * l * m * m

Parameters
A = 0.025; N = 1; I = 0.01; K_l = 17.857; delta_l = 0.1; K_m = 25; xi = 2; S = 62.5

This is Owen1998 - tumour growth model (BioModels BIOMD0000000670).

Publication: PMID 9661282
Annotated as: GO:0002837

Owen1998 - tumour growth model
Deterministic model for the early, avascular growth of a tumour, concentrating on the inhibitory effect of macrophages.
This model is described in the article:
Modelling the macrophage invasion of tumours: effects on growth and composition.
Owen MR, Sherratt JA.
IMA J Math Appl Med Biol 1998 Jun; 15(2): 165-185
Abstract:
Even in the early stages of their development, tumours are not simply a homogeneous grouping of mutant cells; rather, they develop in tandem with normal tissue cells, and also recruit other cell types including lymphatic cells and the endothelial cells required for the development of a blood supply. It has been repeatedly seen that macrophages form a significant proportion of the tumour mass, and that they can have a variety of effects upon the tumour, leading to a delicate balance between growth promotion and inhibition. This paper develops a model for the early, avascular growth of a tumour, concentrating on the inhibitory effect of macrophages due to their cytolytic activity. It is shown that such an immune response is not sufficient to prevent growth, due to it being a second-order process with respect to the density of the tumour cells present. However, the presence of macrophages does have important effects on the tumour composition, and the authors perform a detailed bifurcation analysis of their model to clarify this. An extended model is also considered which incorporates addition of exogenous chemical regulators. In this case, the model admits the possibility of tumour regression, and the therapeutic implications of this are discussed.